Reaction: dTDP-3-dehydro-4,6-dideoxy-alpha-D-glucose = dTDP-3-dehydro-6-deoxy-alpha-D-glucose
Not balanced or not checked.

The same reaction in each source database:
- ModelSEED: dTDP-3-oxo-6-deoxy-alpha-D-glucose = dTDP-3-oxo-4,6-dideoxy-alpha-D-glucose

Names: rxn04287

Source identifiers: ModelSEED rxn03812
MetaNetX MNXR134572
